DCK (Homo sapiens): relations recorded in HumanCyc
These relations were computed from reaction records, so a cited paper may support only one of the underlying steps.

DCK catalyses a step that precedes the step catalysed by CANT1 [PMID 1406603]; DCTD [PMID 1406603, 7685356]; ENTPD4 [PMID 1406603, 9556635]; ENTPD5 [PMID 1406603]; ENTPD6 [PMID 1406603].